A biosynthetic gene cluster
Organism: Streptomyces sp. MK498-98F14 (NCBI taxon 1414447)
Biosynthetic class: NRPS, Type I; PKS
Locus: KF386858.1
Annotation: completeness unknown, quality questionable.

Genes, in cluster order
- AGZ15443.1: 3-dehydroquinate synthase. predicted role: biosynthetic, additional; domains DHQ_synthase
- AGZ15444.1: MarR family transcriptional regulator. predicted role: regulatory
- AGZ15445.1: hypothetical protein
- AGZ15446.1: putative polyketide oxygenase/hydroxylase. predicted role: biosynthetic, additional
- AGZ15447.1: alcohol dehydrogenase BadC. predicted role: biosynthetic, additional
- AGZ15448.1: 3-oxoacyl-[acyl-carrier-protein] synthase III. predicted role: biosynthetic, additional; domains fabH
- AGZ15449.1: hypothetical protein. predicted role: biosynthetic, additional; domain order PP-binding
- AGZ15450.1: dihydrolipoamide succinyltransferase
- AGZ15451.1: 2-oxoisovalerate dehydrogenase. predicted role: biosynthetic, additional
- AGZ15452.1: pyruvate dehydrogenase. predicted role: biosynthetic, additional; domains DXP_synthase_N
- AGZ15453.1: MbtH-like protein. predicted role: biosynthetic, additional
- AGZ15454.1: putative regulator. predicted role: biosynthetic; domains LmbU
- AGZ15455.1: non-ribosomal peptide synthetase. predicted role: biosynthetic, additional; domain order AMP-binding
- AGZ15456.1: putative peptide synthetase. predicted role: biosynthetic, additional; domain order PP-binding
- AGZ15457.1: putative hydroxylase. predicted role: biosynthetic, additional
- AGZ15458.1: putative non-ribosomal peptide synthetase. predicted role: biosynthetic; domain order Condensation_LCL - AMP-binding - PCP - Epimerization - TIGR01720 - Condensation_DCL - AMP-binding - PCP
- AGZ15459.1: putative non-ribosomal peptide synthetase. predicted role: biosynthetic; domain order Condensation_LCL - AMP-binding - PCP - Epimerization - TIGR01720 - Cglyc - AMP-binding - PCP
- AGZ15460.1: putative non-ribosomal peptide synthetase. predicted role: biosynthetic; domain order Condensation_LCL - AMP-binding - nMT - PCP - Thioesterase
- AGZ15461.1: putative thioesterase. predicted role: biosynthetic, additional; domain order Thioesterase
- AGZ15462.1: daunorubicin resistance ABC transporter. predicted role: transport
- AGZ15463.1: ABC transporter system. predicted role: transport
- AGZ15464.1: transcriptional regulator. predicted role: regulatory
- AGZ15465.1: cytochrome P450 monooxygenase. predicted role: biosynthetic, additional; domains p450
- AGZ15466.1: aminotransferase class I and II. predicted role: biosynthetic, additional; domain order Aminotran_1_2
- AGZ15467.1: polyketide fumonisin. predicted role: biosynthetic, additional; domains PhyH
- AGZ15468.1: L-proline 3-hydroxylase type II
- AGZ15469.1: non-ribosomal peptide synthetase. predicted role: biosynthetic, additional; domain order PCP
- AGZ15470.1: cytochrome P450 monooxygenase. predicted role: biosynthetic, additional; domains p450
- AGZ15471.1: thioesterase II. predicted role: biosynthetic, additional; domain order Thioesterase
- AGZ15472.1: putative modular polyketide synthase. predicted role: biosynthetic; domain order PKS_KS(Hybrid-KS) - PKS_AT - PKS_PP
- AGZ15473.1: putative type I polyketide synthase. predicted role: biosynthetic; domain order PKS_Docking_Nterm - PKS_KS(Modular-KS) - PKS_AT - PKS_DH - PKS_KR - ACP - PKS_Docking_Cterm
- AGZ15474.1: putative type I polyketide synthase. predicted role: biosynthetic; domain order PKS_Docking_Nterm - PKS_KS(Modular-KS) - PKS_AT - PKS_DH - PKS_ER - PKS_KR - PKS_PP - PKS_Docking_Cterm
- AGZ15475.1: putative type 1 modular polyketide synthase. predicted role: biosynthetic; domain order PKS_KS(Modular-KS) - PKS_AT - PKS_PP
- AGZ15476.1: putative non ribosomal peptide synthetase. predicted role: biosynthetic; domain order Condensation_Starter - AMP-binding - PCP
- AGZ15477.1: putative thioesterase. predicted role: biosynthetic, additional; domain order Thioesterase
- AGZ15478.1: LysR family transcriptional regulator
- AGZ15479.1: hypothetical protein

Assembly line
Modules named Unk have no recorded position, so they may be out of order or listed twice.
Module Unk01 on AGZ15455.1 (NRPS type1): adenylation selecting alanine, leucine, valine
Module Unk02 on AGZ15458.1 (NRPS type1): adenylation selecting piperazic acid
Module Unk03 on AGZ15458.1 (NRPS type1): adenylation selecting alanine
Module Unk04 on AGZ15459.1 (NRPS type1): adenylation selecting piperazic acid
Module Unk05 on AGZ15459.1 (NRPS type1): adenylation selecting isoleucine
Module Unk06 on AGZ15460.1 (NRPS type1): adenylation selecting valine
Module Unk07 on AGZ15476.1 (NRPS type1): adenylation selecting proline

References: PMID 24506891

This cluster makes polyoxypeptin (MIBiG BGC0001036).

Compounds
- polyoxypeptin: C45H76N8O15, 968.5430 Da; SMILES [H][C@]1(NC(=O)[C@@](C)(O)[C@@]2(O)CC[C@H](C[C@@H](C)CC)[C@@H](CC)O2)[C@@H](OC(=O)[C@]([H])(C(C)C)N(O)C(=O)[C@H]2N(CC[C@@]2(C)O)C(=O)[C@H]2C[C@@H](O)CNN2C(=O)[C@H](C)N(O)C(=O)[C@H]2CCCNN2C1=O)C(C)C; bioactivity: cytotoxic; database ids npatlas:NPA016176